CBSS-243277.1.peg.4359 (SEED subsystem)

Functional roles, each with the reactions it catalyses.

2-hydroxyhepta-2,4-diene-1,7-dioate isomerase (EC 5.3.3.-)
  rxn02885: 2-Oxohept-3-enedioate <=> 2-Hydroxyhepta-2,4-dienedioate
5-carboxymethyl-2-oxo-hex-3- ene-1,7-dioate decarboxylase (EC 4.1.1.68)
  rxn03041: H+ + 5-Carboxy-2-oxohept-3-enedioate => CO2 + 2-Hydroxyhepta-2,4-dienedioate

Class: Clustering-based subsystems